Pathway: protoporphyrin-IX biosynthesis
Organism: Nostoc punctiforme (strain ATCC 29133 / PCC 73102)

Class: Porphyrin-containing compound metabolism

Sub-pathway: 5-aminolevulinate from L-glutamyl-tRNA(Glu)
Step 1 of 2: Glutamyl-tRNA reductase, gene hemA (Npun_F3918), UniProt B2J5E4, EC 1.2.1.70
  (S)-4-amino-5-oxopentanoate + tRNA(Glu) + NADP(+) = L-glutamyl-tRNA(Glu) + NADPH + H(+) [RHEA:12344]
  Evidence for the pathway: by sequence model
Step 2 of 2: Glutamate-1-semialdehyde 2,1-aminomutase, gene hemL (Npun_R4096), UniProt B2J7M9, EC 5.4.3.8
  (S)-4-amino-5-oxopentanoate = 5-aminolevulinate [RHEA:14265]
  Cofactors: pyridoxal 5'-phosphate
  Location: Cytoplasm
  Evidence for the pathway: by sequence model

Sub-pathway: coproporphyrinogen-III from 5-aminolevulinate
Step 4 of 4: Uroporphyrinogen decarboxylase, gene hemE (Npun_R2542), UniProt B2J9R9, EC 4.1.1.37
  uroporphyrinogen III + 4 H(+) = coproporphyrinogen III + 4 CO2 [RHEA:19865]
  Location: Cytoplasm
  Evidence for the pathway: by sequence model
